MNXR95912: D arabinose reversible transport

Reaction: D-arabinose (MNXM544) [side 1] = D-arabinose (MNXM544) [side 2]
Mass and charge balanced. Transport between compartments.
Compounds:
- D-arabinose (MNXM544; chebi:46994), C5H10O5, charge 0, SMILES OC1OC[C@@H](O)[C@@H](O)[C@@H]1O

The same reaction in each source database:
- BiGG ARAB_Dt (D arabinose reversible transport): D Arabinose C5H10O5 [cytosol] = D Arabinose C5H10O5 [extracellular]
- BiGG DARBtex (D-arabinose transport via diffusion (extracellular to periplasm)): D Arabinose C5H10O5 [periplasm] = D Arabinose C5H10O5 [extracellular]
- BiGG EX_arab__D_e (D Arabinose exchange): D Arabinose C5H10O5 [model boundary] = D Arabinose C5H10O5 [extracellular]
- ModelSEED rxn05499 (Transport of arabinose (low affinity), extracellular; D-arabinose reversible transport; Transport of arabinose (low affinity); U158): D-Arabinose [outside] = D-Arabinose [inside]
- ModelSEED rxn32874 (D-arabinose reversible transport; TR_met156_c_m; Transport of arabinose (low affinity)): D-Arabinose [inside] = D-Arabinose [outside]
- ModelSEED rxn32883 (D-arabinose reversible transport; TR_met156_c_x; Transport of arabinose (low affinity)): D-Arabinose [inside] = D-Arabinose [outside]
